Pathway: (R,R)-butane-2,3-diol biosynthesis
Organism: Bacillus licheniformis (strain ATCC 14580 / DSM 13 / JCM 2505 / CCUG 7422 / NBRC 12200 / NCIMB 9375 / NCTC 10341 / NRRL NRS-1264 / Gibson 46)

Class: Polyol metabolism

Sub-pathway: (R,R)-butane-2,3-diol from pyruvate
Step 2 of 3: Alpha-acetolactate decarboxylase, gene alsD (BL02479), UniProt Q65E52, EC 4.1.1.5
  (2S)-2-acetolactate + H(+) = (R)-acetoin + CO2 [RHEA:21580]
  Function: Converts acetolactate into acetoin.
